One subsystem of Richards2016 - Genome-scale metabolic reconstruction of Methanococcus maripaludis (iMR539) (BioModels BIOMD0000001099), a genome-scale metabolic model of Methanococcus maripaludis: 1 reaction and 18 genes.

1. Protein biosynthesis
   -> Protein biosynthesis  (cytosol)
   Genes: MMP1060 and MMP0326 and MMP0946 and MMP0575 and MMP0397 and MMP1592 and MMP1255 and MMP1011 and MMP1026 and MMP1474 and MMP0697 and MMP1510 and MMP0263 and MMP1614 and MMP0584 and MMP1496 and MMP0414 and MMP1616

Subsystem: Ribosome LSU (Bacteria)